MNXR194361: reaction in the MetaNetX namespace

Reaction: hexadecanoyl-CoA (MNXM1106160) + a 2-acylglycerol (MNXM734332) = a 1-hexadecanoyl-2-acylglycerol (MNXM1133323) + CoA (MNXM727276)
Not balanced or not checked.
Compounds:
- hexadecanoyl-CoA (MNXM1106160; chebi:57379), C37H62N7O17P3S, charge -4, SMILES CCCCCCCCCCCCCCCC(=O)SCCNC(=O)CCNC(=O)[C@H](O)C(C)(C)COP(=O)([O-])OP(=O)([O-])OC[C@H]1O[C@@H](N2C=NC3=C2N=CN=C3N)[C@H](O)[C@@H]1OP(=O)([O-])[O-]
- a 2-acylglycerol (MNXM734332; chebi:17389), C4H7O4*, charge 0, SMILES [*]C(=O)OC(CO)CO
- a 1-hexadecanoyl-2-acylglycerol (MNXM1133323; chebi:156324), C20H37O5*, charge 0, SMILES [*]C(=O)OC(CO)COC(=O)CCCCCCCCCCCCCCC
- CoA (MNXM727276; chebi:57287), C21H32N7O16P3S, charge -4, SMILES CC(C)(COP(=O)([O-])OP(=O)([O-])OC[C@H]1O[C@@H](N2C=NC3=C2N=CN=C3N)[C@H](O)[C@@H]1OP(=O)([O-])[O-])[C@@H](O)C(=O)NCCC(=O)NCCS

The same reaction in each source database:
- Rhea 65096: a 2-acylglycerol + hexadecanoyl-CoA = a 1-hexadecanoyl-2-acylglycerol + CoA
